EC 3.2.1.4: cellulase (BRENDA) (part 25 of 49)
Reaction: endohydrolysis of (1->4)-beta-D-glucosidic linkages in cellulose, lichenin and cereal beta-D-glucans

Post-translational modification (continued):
- glycoprotein (removal of one or two N-glycosylation sites hardly affects the extracellular secretion of CBH1. Elimination of all of the glycosylation sites induces expression of the unfolded protein response target genes, and secretion of this CBH1 variant is severely compromised in a calnexin gene deletion strain. The thermal reactivity of CBH1 is significantly decreased by removal of either Asn45 or Asn384 glycosylation site during the catalyzed hydrolysis of soluble substrate. Combinatorial loss of these two N-linked glycans further exacerbates the temperature-dependent inactivation. Removal of N-glycosylation at Asn384 has a more pronounced effect on the integrity of regular secondary structure compared to the loss of Asn45 or Asn270); Trichoderma reesei [Qi 2014]
- glycoprotein (sparsely glycosylated); Trichoderma reesei [Sandgren 2005]
- glycoprotein (the enzyme contains 0.72% neutral sugar); Aspergillus oryzae [Begum 2009]
- glycoprotein (the enzyme has two potential N-glycosylation sites at the N-terminus (positions 37 and 60) and 60 potential O-glycosylation sites at the C-terminus); Aspergillus glaucus [Li 2018a]
- glycoprotein (three N-linked glycosylation sites (Asn23, Asn64, and Asn76) are possible, based on protein sequence and structure. Treatment with endo-beta-N-acetylglucosaminidase H (endo H) to remove glycosylation); Stegonsporium opalus [Zheng 2018]
- glycoprotein (total hexose content is 0.044 mg/mg protein); Euphausia pacifica [Tsuji 2012]
- glycoprotein (treatment with endo-beta-N-acetylglucosaminidase H (endo H) to remove glycosylation); Rasamsonia emersonii [Zheng 2018]
- glycoprotein (treatment with endoglycosidase H decreases the molecular mass by about 2-5 kDa); Melanocarpus albomyces [Miettinen-Oinonen 2004b]
- glycoprotein (x * 51475, MALDI-TOF of recombinant protein, x * 47206, MALDI-TOF of recombinant deglycosylated protein); Rasamsonia emersonii [Voutilainen 2010]
- glycoprotein isoenzyme T1 contains 10.5% carbohydrate, isoenzyme T2b contains 7.8% carbohydrate, isoenzyme T3a contains 4.7% carbohydrate, isoenzyme T3b contains 2.2% carbohydrate; Sporotrichum pulverulentum [Eriksson 1988]
- no glycoprotein; Bursaphelenchus xylophilus [Shibuya 2008]
- no glycoprotein (lack of glycosylation is determined using PNGase F); Fomitopsis palustris [Cha 2018]
- no modification; Acetivibrio thermocellus, Trichoderma viride, Sporotrichum pulverulentum [Robson 1989, Goksoyr 1980]
- no modification (cellulase I and II are not glycoproteins); Sporocytophaga myxococcoides [Goksoyr 1988, Goksoyr 1980]
- no modification (contains less than 1% carbohydrate); Pisum sativum [MacLachlan 1988]
- no modification (contains no carbohydrate); Aspergillus fumigatus, Robillarda sp., Aspergillus niger, Penicillium chrysogenum, Acetivibrio thermocellus [Stewart 1988, Uziie 1987, Okada 1985, Hurst 1977, Pettersson 1968, Romaniec 1992]
- no modification (endoglucanase E1 may not be a glycoprotein); Thermobifida fusca [Robson 1989]
- no modification (endoglucanase IV contains no carbohydrate); Trichoderma viride [Voragen 1988, Beldman 1985]
- no modification (enzyme E1, E4 and E5 are not glycoproteins); Thermobifida fusca [Wilson 1988]
- no modification (the 9.5 cellulase is not a glycoprotein); Phaseolus vulgaris [Durbin 1988]
- no modification isoenzyme T2a contains no carbohydrate; Sporotrichum pulverulentum [Eriksson 1988]
- proteolytic modification (sequence contains a putative signal peptide at residues 1-20); Aspergillus fischeri [Liu 2015]
- proteolytic modification (sequence contains a signal peptide of 21 amino acids); Trichoderma atroviride [Huang 2017]
- proteolytic modification (sequence contains signal peptide-like amino acids); Actinomyces sp. 40 [Kim 2016a]

Variants:
- C-terminal His-tagged form (tCfEG) shows hydrolytic activity on cellulosic substrates; Coptotermes formosanus [Zhang 2009]
- C-terminus truncation mutant Egl330, truncation of the cellulose binding domain, a great improvement in thermal stability is observed in Egl330; Bacillus subtilis [Wang 2009a]
- EGPhDELTAC5, truncated form of the enzyme shows similar enzymatic properties to the wild-type protein. EGPhDELTAC10, lacking ten residues at the C-terminus showed significantly decreased activity. Three truncated mutants (EGPhDELTAN5, EGPhDELTAC5 and EGPhDELTAN5C5) which show no change in enzymatic properties are prepared and screened for crystallization; Pyrococcus horikoshii [Kim 2008a]
- EngHDELTACBM devoid of the carbohydrate binding module loses activity toward all substrates including carboxymethylcellulose; Clostridium cellulovorans [Arai 2006]
- EngMDELTSACBM, devoid of the carbohydrate binding module has activity toward CMC (0.003 U/mg), in contrast with no activity toward any other substrate; Clostridium cellulovorans [Arai 2006]
- EngYDELTSACBM, devoid of the carbohydrate binding module loses activity toward all substrates including carboxymethylcellulose; Clostridium cellulovorans [Arai 2006]
- PopCel1 mRNA is accumulated in seven transgenic lines of Paraserianthes falcataria; Populus alba [Hartati 2008]
- a mutant lacking the immunoglobulin-like domain shows 1% of wild-type activity and a decrease in the temperature of the midpoint of the thermal denaturation transition by 6.3°C; uncultured bacterium [Okano 2015]
- a truncated EGPf (EGPfDELTAN30) mutant lacking the proline and hydroxyl-residue rich region at the N-terminus is constructed; Pyrococcus furiosus [Kim 2012]
- after bioinformatic analysis hybrid proteins based on beta-endoglucanase from Sulfolobus solfataricus P2 and beta-endoglucanase from Thermotoga maritima are constructed which should successfully combine the advantageous properties of both cellulases, i.e. recombinant expression in Escherichia coli, acidophily and thermophily. both hybrids are expressed insoluble in Escherichia coli, but one hybrid enzyme was successfully refolded from washed inclusion bodies; Saccharolobus solfataricus [Kufner 2013]
- amino acids, E209 and E319, act as proton donor and nucleophile in the catalytic domain; Phanerodontia chrysosporium [Huy 2016b]
- both the full-length enzyme and the catalytic domain have carboxymethylcellulase and filter paper hydrolase activity . The catalytic domain can also bind the cellulose substrate. The aromatic amino acids at the bottom of the barrel fold and those adjacent to the catalytic site significantly affect the cellulolytic activity and the cellulose binding affinity of the catalytic domain; Penicillium crustosum [Xiong 2017]
- cellulolytic activity of Paenibacillus sp. strain CAA11 is significantly enhanced by expressing a heterologous endoglucanase 168Cel5 from Bacillus subtilis (DNA sequences encoding P43 promoter, signal peptide of Bacillus subtilis nprB, and mature Bacillus subtilis strain 168 Cel5 residues 30-499) under both aerobic and anaerobic conditions. The strain harboring the 168cel5 gene reveals 2fold bigger halo zone on Congo-red plate and 1.75fold more aerobic cellulose utilization in liquid medium compared with the negative control. Under anaerobic conditions, the recombinant strain expressing 168Cel5 consumes 1.83fold more cellulose (5.10 g/l) and produces 5fold more ethanol (0.65 g/l) along with 5fold more total acids (1.6 g/l) compared with the control, resulting in 2.73fold higher yields. Optimal growth of the engineered strain at 37°C, evaluation of optimal growth conditions, overview; Paenibacillus sp. CAA11 [Kim 2018]
- cellulolytic activity of Paenibacillus sp. strain CAA11 is significantly enhanced by expressing a heterologous endoglucanase 168Cel5 from Bacillus subtilis under both aerobic and anaerobic conditions. The strain harboring the 168cel5 gene reveals 2fold bigger halo zone on Congo-red plate and 1.75fold more aerobic cellulose utilization in liquid medium compared with the negative control. Under anaerobic conditions, the recombinant strain expressing 168Cel5 consumes 1.83fold more cellulose (5.10 g/l) and produces 5fold more ethanol (0.65 g/l) along with 5fold more total acids (1.6 g/l) compared with the control, resulting in 2.73fold higher yields; Bacillus subtilis [Kim 2018]
- construction of a C-terminally truncated enzyme, CtCel9QDELTAc; Acetivibrio thermocellus [Jeng 2019]
- construction of a chimeric xylanase/endoglucanase with an internal cellulase-binding domain by fusing the Bacillus subtilis xyn gene fragment to the 5'-end of the Cellulomonas fimi cenA. The hybrid protein behaves like the parental endoglucanase or xylanase when assayed on a number of soluble and insoluble substrates or xylans; Cellulomonas fimi [Tomme 1994]
- construction of chimeric enzymes between the Bacillus subtilis cellulase and an alkalophilic Bacillus cellulase; Bacillus subtilis [Nakamura 1991]
- construction of deletion mutants expressing solely the carboxyterminal domain containing the endoglucanase activity. Temperature optimum and stability of the deletion mutants are the same as wild-type; Caldicellulosiruptor saccharolyticus [Saul 1990]
- construction of disruption mutants of genes cbh1 and cbh2, encoding the 1,4-beta-D-glucan cellobiohydrolases, does not affect egl1 and egl3 expression, overview; Trichoderma reesei [Rahman 2009a]
- construction of mutant mgCel6ADELTACBM lacking the carbohydrate binding module 2 (CBM2); uncultured bacterium [Jensen 2018]
- construction of truncated enzyme forms; Acetivibrio thermocellus [Arai 2003]
- creation of 10 hybrid enzymes of GH5 endoglucanase Egl5A from Talaromyces emersonii (TeEgl5A) with elements of the mesophilic endoglucanase Cel5 from Stegonsporium opalus (SoCel5). Five of the expressed hybrid enzymes exhibit enzyme activity. Two of these hybrids exhibit pronounced increases in the temperature optimum (10 and 20°C), the temperature T50 at which the protein loses 50% of its activity (15 and 19°C), and the melting temperature Tm (16.5 and 22.9°C) and extended half-lives (240fold and 650fold at 55°C) relative to the values for the mesophilic parent enzyme. The mutants demonstrate improved catalytic efficiency on selected substrates. Method validation, molecular dynamics simulations of both the SoCel5 and TeEgl5A parent enzymes, overview. Improved hydrophobic packing of the interface between alpha2 and alpha3 is the primary mechanism by which the hybrid enzymes increase their thermostability relative to that of the mesophilic parent SoCel5. Comparison of structures and molecular masses of the SoCel5-TeEgl5A hybrid enzymes. Mechanism of improved thermostability; Rasamsonia emersonii, Stegonsporium opalus [Zheng 2018]
- creation of a hybrid enzyme of GH5 endoglucanase AnCel5A from Aspergillus niger with elements of the mesophilic endoglucanase Cel5 from Stegonsporium opalus (SoCel5). The expressed hybrid enzyme exhibits increased enzyme activity relative to the values for the mesophilic parent enzyme. The mutant demonstrates improved catalytic efficiency on selected substrates. Method validation, overview; Aspergillus niger [Zheng 2018]
- deletion of the Ig-like domain in the N-terminus of the catalytic domain increases the catalytic efficiency of the truncated enzyme up to 3fold without any significant changes in the Km of the enzyme and shifts pH and temperature optimum for activity from 6.5 to 7.5 and from 65 to 60°C, respectively; Alicyclobacillus acidocaldarius [Younesi 2016]
- deletion variants; Acetivibrio thermocellus [Abdeev 2001]
- development of biocatalysts for enhanced hydrolysis of (hemi)cellulose into monosaccharides with random diversity by directed evolution of the gene coding for bacterial endo-beta-1,4-glucanase from Streptomyces sp. G12, improved catalysis of lignocellulose conversion, screening of a library of 10000 random mutants, detection of variants with higher activity than the wild-type enzyme, and structure-function relationships of the mutants, overview. Mutations T67N, D142E, T157I, and S218N are located in the catalytic module and mutations G251D, V259D, V242D, and D330E in the carbohydrate binding module (CBM); Streptomyces sp. G12 [Cecchini 2018]
- elimination of all of the glycosylation sites induces expression of the unfolded protein response target genes, and secretion of this CBH1 variant is severely compromised in a calnexin gene deletion strain. The thermal reactivity of CBH1 is significantly decreased by removal of either Asn45 or Asn384 glycosylation site during the catalyzed hydrolysis of soluble substrate. Combinatorial loss of these two N-linked glycans further exacerbates the temperature-dependent inactivation. Removal of N-glycosylation at Asn384 has a more pronounced effect on the integrity of regular secondary structure compared to the loss of Asn45 or Asn270; Trichoderma reesei [Qi 2014]
- endoglucanase 1 (EG1) and its catalytic module (EG1-CM) exhibit very similar specific activities towards the soluble substrates carboxymethyl cellulose, lichenan and mannan, and insoluble H3PO4 acid-swollen cellulose, whereas the specific activities of EG1-CM towards the insoluble substrates alpha-cellulose, Avicel and filter paper are approximately 58%, 43% and 38%, respectively compared to EG1; Volvariella volvacea [Wu 2007]
- endoglucanase IV is reconstructed by fusing EGIV with an additional catalytic module (EGIVCM). The genes eg4 and eg4-cm are expressed in recombinant Pichia strains (Pichia pastoris EGIV1 and Pichia pastoris EGIV-CM1). The activities towards carboxymethyl cellulose of cultivation supernatant of Pichia pastoris EGIV1 and Pichia pastoris EGIV-CM1 are 2.4 U/ml and 4.3 U/ml, respectively. Modification of the EGIV structure with an additional catalytic module improves the specific activity about 4fold; Trichoderma reesei [Liu 2006b]
- engineering of cellulase A from Cellulomonas fimi as a model to replace residues that potentially influence the pH-activity profile of the enzyme based on sequence alignments and analysis of the known three-dimensional structures of other CAZy family 6 glycoside hydrolases with the aim to lower its pH optimum, overview; Cellulomonas fimi [Cockburn 2011]
- engineering of mutants of isoform Cel5A with higher activity on 1-ethyl-3-methylimidazolium acetate pretreated biomass by screening of a random mutagenesis library. Twelve mutants with 2542% improvement in specific activity on carboxymethyl cellulose and up to 30% improvement on ionic-liquid pretreated switchgrass could be isolated and characterized. Mmost of the mutations in the improved variants are located distally to the active site on the protein surface and are not directly involved with substrate binding; Thermotoga maritima [Chen 2013]
- enzyme immobilization, e.g. by cross-linking with glutaraldehyde, enzyme activity and method evaluation; Trichoderma reesei [Jones 2009]
- enzyme mutant CtGH5-F194A is fused with a beta-1,4-glucosidase, CtGH1 from Clostridium thermocellum to develop a chimeric enzyme. Improved structural integrity, thermostability and enhanced bifunctional enzyme activities of the chimeric mutant compared to the single point mutant; Acetivibrio thermocellus [Nath 2019]
- exo-endo-1,4-beta-glucanase fusion protein; Thermoclostridium stercorarium [Riedel 1998]
- fusion enzyme (EG-M-Xyn) of endoglucanase (cellulase) from Teleogryllus emma and xylanase from Thermomyces lanuginosus; Teleogryllus emma [Chen 2018b]
- fusion of the cellulose binding domain of cellobiohydrolase I from Trichoderma reesei to the C-terminus of Cryptococcus sp. carboxymethyl cellulase and expression in a recombinant expression system of Cryptococcus sp. S-2. The recombinant fusion enzymes display optimal pH similar to those of the native enzyme. Compared with Cryptococcus sp. carboxymethyl cellulase, the recombinant fusion enzymes have acquired an increased binding affinity to insoluble cellulose, and the cellulolytic activity toward insoluble cellulosic substrates, SIGMACELL and Avicel, is higher than that of native enzyme, confirming the presence of cellulose binding domains improve the binding and the cellulolytic activity of carboxymethyl cellulase on insoluble substrates; Trichoderma reesei, Cryptococcus sp. (in: Fungi) [Thongekkaew 2013]
- gene celF knockout prevents growth on cellulose although the mutant strain grows perfectly well on glucose, but does not affect other cellulase genes expressions, overview; Lachnoclostridium phytofermentans [Wilson 2009]
- generation of a set of chimeric proteins derived from the recombination of Geobacillus sp. CelA and Bacillus subtilis 168 Cel5A. The designed chimeras are assembled from 16 gene fragments of the two parents. Chimeric cellulase C10 shows significantly higher activity (22%-43%) and higher thermostability compared to the parental enzymes. A 310 helix is responsible for the improved thermostability. In the presence of ionic calcium and crown ether, the chimeric C10 retains 40% residual activity even after heat treatment at 90°C; Geobacillus sp., Bacillus subtilis [Chang 2016]
- hybrid cellulase with the Thermomonospora fusca E2 cellulose-binding domain at its C terminus joined to the Prevotella ruminicola 40500 Da carboxymethylcellulase; Prevotella ruminicola [Maglione 1992]
- improvement of endoglucanase activity by utilizing error-prone rolling circle amplification, supplemented with 1.7 mM MnCl2. The procedure generates random mutations in the Bacillus amyloliquefaciens endoglucanase gene with a frequency of 10 mutations per kilobase; Bacillus amyloliquefaciens [Vu 2012]
- molecular dynamics simulations reveal that the introduced disulfide bond rigidified a global structure of DSB2 and DSB3 mutant variants, thus enhancing their thermostability; Talaromyces verruculosus [Bashirova 2019]
- mutant enzyme lacking 5 residues at the C-terminus: hydrolytic activity towards carboxymethyl cellulose is 112% of wild-type activity, kcat/Km for p-nitrophenyl cellobiose is 1.2fold higher than wild-type value. Mutant enzyme lacking 5 residues at the C-terminus and 5 residues at the N-terminus: activity towards carboxymethyl cellulose is 111% of wild-type activity, kcat/Km for p-nitrophenyl cellobiose is 1.8fold higher than wild-type value. Thermostability is not significantly influenced; Pyrococcus horikoshii [Kang 2007b]
- post-transcriptional silencing of cel7 and cel9C1 with effects on nematode growth and development; Solanum lycopersicum [Karczmarek 2008]
- post-translational modification of the N-terminal glutamine residue to diglutamate via glutaminyl cyclase enhances the stability of Cel7A and variants; Rasamsonia emersonii [Wolski 2016]
- preparation of a fusion enzyme so that the thermostable chitin-binding domain of chitinase from Pyrococcus furiosus is joined to the C-terminus of EGPh and its variants. The fusion enzymes show stronger activities than the wild-type EGPh toward both carboxymethyl cellulose and crystalline cellulose (Avicel); Pyrococcus horikoshii [Kang 2007a]
- replacement of carbohydrate-binding module either with a family 3 microcrystalline cellulose-directed carbohydrate-binding module from Clostridium josui scaffoldin, or a family 6 xylan-directed carbohydrate-binding module from Clostridium stercorarium xylanase 11A. Chimeric endoglucanases show enhanced activity that is affected by carbohydrate-binding module binding specificity. The chimeric enzymes can efficiently degrade milled lignocellulosic materials, such as corn hulls; Acetivibrio thermocellus [Ichikawa 2016]
- sequential deletion analyses from both N and C termini, removing 10 amino acids at a time, are carried out to determine whether a shorter enzyme with improved characteristics could becreated. Among the three C-terminal deletions, only the C10 mutant, which misses the last 10 amino acids, maintained activity. In contrast, all N-terminal deletion mutants (N10, N20, and N30) retains activity except N40. Detailed analysis of the aligned sequences reveals that the highly conserved sequence begins at L35, after the 34 N-terminal residues of EGPh. Therefore, a mutant with a deletion betweenN30 and N40 (N34) is prepared and expressed. This mutant retains enzymatic activity like N30, suggesting that the critical residues for enzyme activity start from L35. Each of the active N-terminal deletions is combined with the C10 deletion to establish the minimal sequence required for activity. When enzyme function is tested in the presence of CMC, only the N10C10 mutant exhibits activity, suggesting that the loss of activity may be due to the loss of thermostability. To test this, enzymatic activity assays are performed at 60°C. At this lower temperature, the N20C10, N30C10, and N34C10 mutants all exhibit carboxymethyl cellulase (CMCase) activity, but the N40, C20, and C30 mutants do not. Therefore, the shortest EGPh sequence maintaining hydrolytic activity isN34C10, representing an 11% reduction in amino acid residues. In addition to the decreased optimal temperature of C mutants,N and C combination mutants (except N10C10) are active at 60°C but not at 80°C. At 80°C, the wild type and the N10 mutant are stable, whereas N20, N30, and N34 show gradually decreasing activity. A longer deletion leads to a more severe decrease in activity, and theN34 mutant exhibits the shortest t1/2 of 8 h. Both C10 andN10C10 lose more than 50% activity in less than 2 h at 80°C, suggesting that the decreased activity of C-terminal deletion mutants is due to decreased thermostability; Pyrococcus horikoshii [Yang 2012]
- symbiotic phenotype of an ANU843 celC2 knockout mutant derivative strain ANU843DELTAcelC2; Rhizobium leguminosarum bv. trifolii [Robledo 2008]

References:
[Stewart 1988] Stewart, J.C.; Heptinstall, J. Cellulase and hemicellulase from Aspergillus fumigatus Fresenius (1988), Methods Enzymol., 160, 264-274.
[Voragen 1988] Voragen, A.G.J.; Beldman, G.; Rombouts, F.M. Cellulases of a mutant strain of Trichoderma viride QM 9414 (1988), Methods Enzymol., 160, 243-251.
[Beldman 1985] Beldman, G.; Searle-Van Leeuwen, M.F.; Rombouts, F.M.; Voragen, F.G.J. The cellulase of Trichoderma viride. Purification, characterization and comparison of all detectable endoglucanases, exoglucanases and beta-glucosidases (1985), Eur. J. Biochem., 146, 301-308.
[Robson 1989] Robson, L.M.; Chambliss, G.H. Cellulases of bacterial origin (1989), Enzyme Microb. Technol., 11, 626-644.
[MacLachlan 1988] MacLachlan, G. beta-Glucanases from Pisum sativum (1988), Methods Enzymol., 160, 382-391.
[Eriksson 1988] Eriksson, K.E.; Pettersson, B. endo-1,4-beta-Glucanases of Sporotrichum pulverulentum (1988), Methods Enzymol., 160, 368-376.
[Wilson 1988] Wilson, D.B. Cellulases of Thermomonospora fusca (1988), Methods Enzymol., 160, 314-323.
[Durbin 1988] Durbin, M.L.; Lewis, L.N. Cellulases in Phaseolus vulgaris (1988), Methods Enzymol., 160, 342-351.
[Goksoyr 1988] Goksoyr, J. Cellulases from Sporocytophaga myxococcoides (1988), Methods Enzymol., 160, 338-342.
[Uziie 1987] Uziie, M.; Sasaki, T. Purification and properties of cellulase enzymes from Robillarda sp. Y-20 (1987), Enzyme Microb. Technol., 9, 459-465.
[Okada 1985] Okada, G. Purification and properties of a cellulase from Aspergillus niger (1985), Agric. Biol. Chem., 49, 1257-1265.
[Goksoyr 1980] Goksoyr, J.; Eriksen, J. Cellulases (1980), Econ. Microbiol., 5, 283-330.
[Hurst 1977] Hurst, P.L.; Nielsen, J.; Sullivan, P.A.; Shepherd, M.G. Purification and properties of a cellulase from Aspergillus niger (1977), Biochem. J., 165, 33-41.
[Pettersson 1968] Pettersson, G.; Eaker, D.L. Studies on cellulolytic enzymes. IV. Chemical and physiochemical characterization of a cellulase for Penicillium notatum (1968), Arch. Biochem. Biophys., 124, 154-159.
[Tomme 1994] Tomme, P.; Gilkes, N.R.; Miller Jr., R.C.; Warren, A.J.; Kilburn, D.G. An internal cellulose-binding domain mediates adsorption of an engineered bifunctional xylanase/cellulase (1994), Protein Eng., 7, 117-123.
[Maglione 1992] Maglione, G.; Matsushita, O.; Russell, J.B.; Wilson, D.B. Properties of a genetically reconstructed Prevotella ruminicola endoglucanase (1992), Appl. Environ. Microbiol., 58, 3593-3597.
[Riedel 1998] Riedel, K.; Bronnenmeier, K. Intramolecular synergism in an engineered exo-endo-1,4-beta-glucanase fusion protein (1998), Mol. Microbiol., 28, 767-775.
[Nakamura 1991] Nakamura, A.; Fukumori, F.; Horinouchi, S.; Masaki, H.; Kudo,T.; Uozumi, T.; Horikoshi, K.; Beppu, T. Construction and characterization of the chimeric enzymes between the Bacillus subtilis cellulase and an alkalophilic Bacillus cellulase (1991), J. Biol. Chem., 266, 1579-1583.
[Romaniec 1992] Romaniec, M.P.M.; Fauth, U.; Kobayashi, T.; Huskisson, N.S.; Barker, P.J.; Demain, A.L. Purification and characterization of a new endoglucanase from Clostridium thermocellum (1992), Biochem. J., 283, 69-73.
[Abdeev 2001] Abdeev, R.M.; Goldenkova, I.V.; Musiychuk, K.A.; Piruzian, E.S. Exploring the properties of thermostable Clostridium thermocellum cellulase CelE for the purpose of its expression in plants (2001), Biochemistry, 66, 808-813.
[Arai 2003] Arai, T.; Araki, R.; Tanaka, A.; Karita, S.; Kimura, T.; Sakka, K.; Ohmiya, K. Characterization of a cellulase containing a family 30 carbohydrate-binding module (CBM) derived from Clostridium thermocellum CelJ: importance of the CBM to cellulose hydrolysis (2003), J. Bacteriol., 185, 504-512.
[Sandgren 2005] Sandgren, M.; Stahlberg, J.; Mitchinson, C. Structural and biochemical studies of GH family 12 cellulases: improved thermal stability, and ligand complexes (2005), Prog. Biophys. Mol. Biol., 89, 246-291.
[Arai 2006] Arai, T.; Kosugi, A.; Chan, H.; Koukiekolo, R.; Yukawa, H.; Inui, M.; Doi, R.H. Properties of cellulosomal family 9 cellulases from Clostridium cellulovorans (2006), Appl. Microbiol. Biotechnol., 71, 654-660.
[Kang 2007a] Kang, H.J.; Uegaki, K.; Fukada, H.; Ishikawa, K. Improvement of the enzymatic activity of the hyperthermophilic cellulase from Pyrococcus horikoshii (2007), Extremophiles, 11, 251-256.
[Wu 2007] Wu, S.; Ding, S.; Zhou, R.; Li, Z. Comparative characterization of a recombinant Volvariella volvacea endoglucanase I (EG1) with its truncated catalytic core (EG1-CM), and their impact on the bio-treatment of cellulose-based fabrics (2007), J. Biotechnol., 130, 364-369.
[Kang 2007b] Kang, H.J.; Ishikawa, K. Analysis of active center in hyperthermophilic cellulase from Pyrococcus horikoshii (2007), J. Microbiol. Biotechnol., 17, 1249-1253.
[Liu 2006b] Liu, G.; Tang, X.; Tian, S.; Deng, X.; Xing, M. Improvement of the cellulolytic activity of Trichoderma reesei endoglucanase IV with an additional catalytic domain (2006), World J. Microbiol. Biotechnol., 22, 1301-1305.
[Kim 2008a] Kim, H.W.; Mino, K.; Ishikawa, K. Crystallization and preliminary X-ray analysis of endoglucanase from Pyrococcus horikoshii (2008), Acta Crystallogr. Sect. F, 64, 1169-1171.
[Wang 2009a] Wang, Y.; Yuan, H.; Wang, J.; Yu, Z. Truncation of the cellulose binding domain improved thermal stability of endo-beta-1,4-glucanase from Bacillus subtilis JA18 (2009), Biores. Technol., 100, 345-349.
[Shibuya 2008] Shibuya, H.; Kikuchi, T. Purification and characterization of recombinant endoglucanases from the pine wood nematode Bursaphelenchus xylophilus (2008), Biosci. Biotechnol. Biochem., 72, 1325-1332.
[Zhang 2009] Zhang, D.; Lax, A.R.; Raina, A.K.; Bland, J.M. Differential cellulolytic activity of native-form and C-terminal tagged-form cellulase derived from coptotermes formosanus and expressed in E. coli (2009), Insect Biochem. Mol. Biol., 39, 516-522.
[Karczmarek 2008] Karczmarek, A.; Fudali, S.; Lichocka, M.; Sobczak, M.; Kurek, W.; Janakowski, S.; Roosien, J.; Golinowski, W.; Bakker, J.; Goverse, A.; Helder, J. Expression of two functionally distinct plant endo-beta-1,4-glucanases is essential for the compatible interaction between potato cyst nematode and its hosts (2008), Mol. Plant Microbe Interact., 21, 791-798.
[Hartati 2008] Hartati, S.; Sudarmonowati, E.; Park, Y.W.; Kaku, T.; Kaida, R.; Baba, K.; Hayashi, T. Overexpression of poplar cellulase accelerates growth and disturbs the closing movements of leaves in sengon (2008), Plant Physiol., 147, 552-561.
[Robledo 2008] Robledo, M.; Jimenez-Zurdo, J.I.; Velazquez, E.; Trujillo, M.E.; Zurdo-Pineiro, J.L.; Ramirez-Bahena, M.H.; Ramos, B.; Diaz-Minguez, J.M.; Dazzo, F.; Martinez-Molina, E.; Mateos, P.F. Rhizobium cellulase CelC2 is essential for primary symbiotic infection of legume host roots (2008), Proc. Natl. Acad. Sci. USA, 105, 7064-7069.
[Rahman 2009a] Rahman, Z.; Shida, Y.; Furukawa, T.; Suzuki, Y.; Okada, H.; Ogasawara, W.; Morikawa, Y. Evaluation and characterization of Trichoderma reesei cellulase and xylanase promoters (2009), Appl. Microbiol. Biotechnol., 82, 899-908.
[Jones 2009] Jones, P.; Vasudevan, P. Cellulose hydrolysis by immobilized Trichoderma reesei cellulase (2009), Biotechnol. Lett., 32, 103-106.
[Begum 2009] Begum, F.; Absar, N.; Alam, M. Purification and characterization of extracellular cellulase from A. oryzae ITCC-4857.01 (2009), J. Appl. Sci. Res., 5, 1646-1651.
[Wilson 2009] Wilson, D.B. The first evidence that a single cellulase can be essential for cellulose degradation in a cellulolytic microorganism (2009), Mol. Microbiol., 74, 1287-1288.
[Cockburn 2011] Cockburn, D.; Clarke, A. Modulating the pH-activity profile of cellulase A from Cellulomonas fimi by replacement of surface residues (2011), Protein Eng., 24, 429-437.
[Yang 2012] Yang, T.C.; Legault, S.; Kayiranga, E.A.; Kumaran, J.; Ishikawa, K.; Sung, W.L. The N-terminal beta-sheet of the hyperthermophilic endoglucanase from Pyrococcus horikoshii is critical for thermostability (2012), Appl. Environ. Microbiol., 78, 3059-3067.
[Kim 2012] Kim, H.W.; Kataoka, M.; Ishikawa, K. Atomic resolution of the crystal structure of the hyperthermophilic family 12 endocellulase and stabilizing role of the DxDxDG calcium-binding motif in Pyrococcus furiosus (2012), FEBS Lett., 586, 1009-1013.
[Kufner 2013] Kufner, K.; Lipps, G. Construction of a chimeric thermoacidophilic beta-endoglucanase (2013), BMC Biochem., 14, 11.
[Tsuji 2012] Tsuji, A.; Sato, S.; Kondo, A.; Tominaga, K.; Yuasa, K. Purification and characterization of cellulase from North Pacific krill (Euphausia pacifica). Analysis of cleavage specificity of the enzyme (2012), Comp. Biochem. Physiol. B, 163, 324-333.
[Thongekkaew 2013] Thongekkaew, J.; Ikeda, H.; Masaki, K.; Iefuji, H. Fusion of cellulose binding domain from Trichoderma reesei CBHI to Cryptococcus sp. S-2 cellulase enhances its binding affinity and its cellulolytic activity to insoluble cellulosic substrates (2013), Enzyme Microb. Technol., 52, 241-246.
[Vu 2012] Vu, V.H.; Kim, K. Improvement of cellulase activity using error-prone rolling circle amplification and site-directed mutagenesis (2012), J. Microbiol. Biotechnol., 22, 607-613.
[Chen 2013] Chen, Z.; Pereira, J.H.; Liu, H.; Tran, H.M.; Hsu, N.S.; Dibble, D.; Singh, S.; Adams, P.D.; Sapra, R.; Hadi, M.Z.; Simmons, B.A.; Sale, K.L. Improved activity of a thermophilic cellulase, Cel5A, from Thermotoga maritima on ionic liquid pretreated switchgrass (2013), PLoS ONE, 8, e79725.
[Saul 1990] Saul, D.J.; Williams, L.C.; Grayling, R.A.; Chamley, L.W.; Love, D.R.; Bergquist, P.L. celB, a gene coding for a bifunctional cellulase from the extreme thermophile "Caldocellum saccharolyticum" (1990), Appl. Environ. Microbiol., 56, 3117-3124.
[Qi 2014] Qi, F.; Zhang, W.; Zhang, F.; Chen, G.; Liu, W Deciphering the effect of the different N-glycosylation sites on the secretion, activity, and stability of cellobiohydrolase I from Trichoderma reesei (2014), Appl. Environ. Microbiol., 80, 3962-3971.
[Kim 2016a] Kim, S.C.; Kang, S.H.; Choi, E.Y.; Hong, Y.H.; Bok, J.D.; Kim, J.Y.; Lee, S.S.; Choi, Y.J.; Choi, I.S.; Cho, K.K. Cloning and characterization of an endoglucanase gene from Actinomyces sp. Korean Native Goat 40 (2016), Asian-Australas. J. Anim. Sci., 29, 126-133.
[Liu 2015] Liu, Y.; Dun, B.; Shi, P.; Ma, R.; Luo, H.; Bai, Y.; Xie, X.; Yao, B. A novel GH7 endo-beta-1,4-glucanase from Neosartorya fischeri P1 with good thermostability, broad substrate specificity and potential application in the brewing industry (2015), PLoS ONE, 10, e0137485.
[Chang 2016] Chang, C.J.; Lee, C.C.; Chan, Y.T.; Trudeau, D.L.; Wu, M.H.; Tsai, C.H.; Yu, S.M.; Ho, T.H.; Wang, A.H.; Hsiao, C.D.; Arnold, F.H.; Chao, Y.C. Exploring the mechanism responsible for cellulase thermostability by structure-guided recombination (2016), PLoS ONE, 11, e0147485.
[Okano 2015] Okano, H.; Kanaya, E.; Ozaki, M.; Angkawidjaja, C.; Kanaya, S. Structure, activity, and stability of metagenome-derived glycoside hydrolase family 9 endoglucanase with an N-terminal Ig-like domain (2015), Protein Sci., 24, 408-419.
[Miettinen-Oinonen 2004b] Miettinen-Oinonen, A.; Londesborough, J.; Joutsjoki, V.; Lantto, R.; Vehmaanpera, J. Three cellulases from Melanocarpus albomyces for textile treatment at neutral pH (2004), Enzyme Microb. Technol., 34, 332-341 .
[Huy 2016b] Huy, N.D.; Nguyen, C.L.; Park, H.S.; Loc, N.H.; Choi, M.S.; Kim, D.H.; Seo, J.W.; Park, S.M. Characterization of a novel manganese dependent endoglucanase belongs in GH family 5 from Phanerochaete chrysosporium (2016), J. Biosci. Bioeng., 121, 154-159 .
[Voutilainen 2010] Voutilainen, S.; Murray, P.; Tuohy, M.; Koivula, A. Expression of Talaromyces emersonii cellobiohydrolase Cel7A in Saccharomyces cerevisiae and rational mutagenesis to improve its thermostability and activity (2010), Protein Eng. Des. Sel., 23, 69-79 .
[Wolski 2016] Wolski, P.; Dana, C.; Clark, D.; Blanch, H. Engineering ionic liquid-tolerant cellulases for biofuels production (2016), Protein Eng. Des. Sel., 29, 117-122 .
[Huang 2017] Huang, X.M.; Li, Q.Q.; Chen, X.L.; Fan, J.X.; Xu, X.H.; Sun, X.D.; Li, D.Y.; Zhao, H.X. Expression and characteristics of an endoglucanase from Trichoderma atroviride (TaEGII) in Saccharomyces cerevisiae (2017), Appl. Biochem. Biotechnol., 182, 1158-1170 .
[Ichikawa 2016] Ichikawa, S.; Yoshida, M.; Karita, S.; Kondo, M.; Goto, M. Carbohydrate-binding modules influence substrate specificity of an endoglucanase from Clostridium thermocellum (2016), Biosci. Biotechnol. Biochem., 80, 188-192 .
[Xiong 2017] Xiong, W.; Yang, J.K.; Chen, F.Y.; Han, Z.G. The catalytic domain of Penicillium crustosum endoglucanase EGL1 has cellulose-binding capacity and cellulolytic activity (2017), Enzyme Microb. Technol., 97, 71-81 .
[Younesi 2016] Younesi, F.; Pazhang, M.; Najavand, S.; Rahimizadeh, P.; Akbarian, M.; Mohammadian, M.; Khajeh, K. Deleting the Ig-like domain of Alicyclobacillus acidocaldarius endoglucanase Cel9A causes a simultaneous increase in the activity and stability (2016), Mol. Biotechnol., 58, 12-21 .
[Cecchini 2018] Cecchini, D.A.; Pepe, O.; Pennacchio, A.; Fagnano, M.; Faraco, V. Directed evolution of the bacterial endo-beta-1,4-glucanase from Streptomyces sp. G12 towards improved catalysts for lignocellulose conversion (2018), AMB Express, 8, 74 .
[Zheng 2018] Zheng, F.; Vermaas, J.; Zheng, J.; Wang, Y.; Tu, T.; Wang, X.; Xie, X.; Yao, B.; Beckham, G.; Luo, H. Activity and thermostability of GH5 endoglucanase chimeras from mesophilic and thermophilic parents (2018), Appl. Environ. Microbiol., 85, e02079-18 .
[Cha 2018] Cha, J.H.; Yoon, J.J.; Cha, C.J. Functional characterization of a thermostable endoglucanase belonging to glycoside hydrolase family 45 from Fomitopsis palustris (2018), Appl. Microbiol. Biotechnol., 102, 6515-6523 .
[Nath 2019] Nath, P.; Dhillon, A.; Kumar, K.; Sharma, K.; Jamaldheen, S.B.; Moholkar, V.S.; Goyal, A. Development of bi-functional chimeric enzyme (CtGH1-L1-CtGH5-F194A) from endoglucanase (CtGH5) mutant F194A and ?-1,4-glucosidase (CtGH1) from Clostridium thermocellum with enhanced activity and structural integrity (2019), Biores. Technol., 282, 494-501 .
[Jeng 2019] Jeng, W.Y.; Liu, C.I.; Lu, T.J.; Lin, H.J.; Wang, N.C.; Wang, A.H. Crystal structures of the C-terminally truncated endoglucanase Cel9Q from Clostridium thermocellum complexed with cellodextrins and Tris (2019), ChemBioChem, 20, 295-307 .
[Li 2018a] Li, Z.; Pei, X.; Zhang, Z.; Wei, Y.; Song, Y.; Chen, L.; Liu, S.; Zhang, S.H. The unique GH5 cellulase member in the extreme halotolerant fungus Aspergillus glaucus CCHA is an endoglucanase with multiple tolerance to salt, alkali and heat prospects for straw degradation applications (2018), Extremophiles, 22, 675-685 .
[Chen 2018b] Chen, C.C.; Gao, G.J.; Kao, A.L.; Tsai, Z.C. Bi-functional fusion enzyme (EG-M-Xyn)EG-M-Xyn displaying endoglucanase and xylanase activities and its utility in improving lignocellulose degradation (2018), Int. J. Biol. Macromol., 111, 722-729 .
[Bashirova 2019] Bashirova, A.; Pramanik, S.; Volkov, P.; Rozhkova, A.; Nemashkalov, V.; Zorov, I.; Gusakov, A.; Sinitsyn, A.; Schwaneberg, U.; Davari, M.D. Disulfide bond engineering of an endoglucanase from Penicillium verruculosum to improve its thermostability (2019), Int. J. Mol. Sci., 20, E1602 .
[Kim 2018] Kim, E.S.; Kim, B.S.; Kim, K.Y.; Woo, H.M.; Lee, S.M.; Um, Y. Aerobic and anaerobic cellulose utilization by Paenibacillus sp. CAA11 and enhancement of its cellulolytic ability by expressing a heterologous endoglucanase (2018), J. Biotechnol., 268, 21-27 .
[Jensen 2018] Jensen, M.S.; Fredriksen, L.; MacKenzie, A.K.; Pope, P.B.; Leiros, I.; Chylenski, P.; Williamson, A.K.; Christopeit, T.; Ostby, H.; Vaaje-Kolstad, G.; Eijsink, V.G.H. Discovery and characterization of a thermostable two-domain GH6 endoglucanase from a compost metagenome (2018), PLoS ONE, 13, e0197862 .